Relations of Homo sapiens EXO1 in Comparative Toxicogenomics Database, through Pathway Commons
This database curates links between chemicals and genes. Its gene-to-gene pairs are inferred by rule, often only because both genes are linked to the same chemical, so the cited papers may not show a direct effect.

EXO1 has its expression controlled by MIR184 [PMID 35690295]; TP53 [PMID 36634904].
EXO1 is affected by (-)-demecolcine [PMID 23649840]; 17beta-estradiol [PMID 19167446, 32145629]; 2,3,7,8-tetrachlorodibenzodioxine [PMID 21802500, 26159488, 36753968]; 2-methylcholine [PMID 21179406]; 2-palmitoylglycerol [PMID 37199045]; Copper [PMID 20971185]; Dasatinib [PMID 20579391]; Enterolactone [PMID 19167446]; FR900359 [PMID 37730182]; Glyphosate [PMID 31295307]; Lasiocarpine [PMID 32234424]; Resveratrol [PMID 19167446]; Vincristine [PMID 23649840]; acrolein [PMID 32699268]; acrylamide [PMID 32763439]; aflatoxin B1 [PMID 20106945, 22100608]; all-trans-retinoic acid [PMID 33167477]; alpha-pinene [PMID 32699268]; amiodarone [PMID 19774075]; atrazine [PMID 22378314]; azathioprine [PMID 22623647]; benzo[a]pyrene [PMID 20064835, 20713471, 21802500, 22316170, 27901495, 32234424 and 1 more]; benzo[a]pyrene diol epoxide I [PMID 20382639, 26238291]; biphenyl-4-amine [PMID 24857880]; bis(2-chloroethyl) sulfide [PMID 33491125].
EXO1 is affected by bisphenol A [PMID 31601247]; calcitriol [PMID 21592394]; cannabidiol [PMID 36519830]; cisplatin [PMID 27594783]; cobalt dichloride [PMID 19320972]; copper(II) sulfate [PMID 19549813]; coumarin [PMID 35688186]; coumestrol [PMID 19167446]; cyclosporin A [PMID 19159671, 20106945, 21632981, 25562108]; desferrioxamine B [PMID 35690295]; dioxygen [PMID 26516004]; doxorubicin [PMID 27181935, 36634904]; endosulfan [PMID 26159488, 36753968]; ethyl methanesulfonate [PMID 23649840]; fulvestrant [PMID 31601247]; lead(0) [PMID 28903495]; lucanthone [PMID 21148553]; methyl methanesulfonate [PMID 23649840]; ozone [PMID 23033980, 32699268, 33026818]; palbociclib [PMID 22869556]; paracetamol [PMID 22230336]; perfluorooctane-1-sulfonic acid [PMID 27153767]; perfluorooctanoic acid [PMID 36326898]; phenobarbital [PMID 19159669]; picoxystrobin [PMID 33512557].
EXO1 is affected by rotenone [PMID 18191903, 33512557]; silicon dioxide [PMID 23806026]; sodium arsenite [PMID 29301061]; tebufenpyrad [PMID 33512557]; tert-butyl hydroperoxide [PMID 35690295]; testosterone [PMID 21592394, 33359661]; thapsigargin [PMID 22378314]; triclosan [PMID 30510588]; troglitazone [PMID 19140230]; valproic acid [PMID 25979313]; volatile organic compound [PMID 32699268].